Methylation and glycerolipid metabolism in yeast
Homocysteine regulates fatty acid and lipid metabolism in yeast. Myriam Visram, et al. J Biol Chem. 2018 Apr 13;293(15):5544-5555. PMC5900771, F1

Methylation and glycerolipid metabolism in yeast. A, Sah1 catalyzes the reversible hydrolysis of AdoHcy to Hcy and adenosine. B, an accumulation of AdoHcy inhibits PC synthesis from PE by the three-step AdoMet-dependent methylation pathway. The alternative bacterial pathway for AdoHcy catabolism (AltPW) is shown in the gray box in A.

Automatic matches of the figure's words to Homo sapiens gene names (unchecked): ADO, FAS, PC, TG
